Complex: SCN9A-SCN1B-SCN2B complex
Species: Homo sapiens
Database: CORUM
Description: This protein complex probably regulates the permeability of Na+ ions through the excitable membranes.
Functions: regulation of sodium ion transport; voltage-gated sodium channel activity; sodium channel regulator activity; sodium ion transmembrane transport
Cell line: HEK293 cells
Purification: electron microscopy
Reference: PMID 30765606

Subunits (3):
- SCN1B (sodium voltage-gated channel beta subunit 1): Sodium channel regulatory subunit beta-1
- SCN2B (sodium voltage-gated channel beta subunit 2): Sodium channel regulatory subunit beta-2
- SCN9A (sodium voltage-gated channel alpha subunit 9): Sodium channel protein type 9 subunit alpha
